A biochemical reaction

Equation
CDP-choline + 1,2-Diacyl-sn-glycerol <=> CMP + Phosphatidylcholine

Compounds
  CMP (C00055, C9H14N3O8P)
  Phosphatidylcholine (C00157, C10H18NO8PR2)
  CDP-choline (C00307, C14H26N4O11P2)
  1,2-Diacyl-sn-glycerol (C00641, C5H6O5R2)

Substrate-product pairs
  CMP / CDP-choline (RC00002)
  Phosphatidylcholine / 1,2-Diacyl-sn-glycerol (RC00017)

Pathways
  Glycerophospholipid metabolism (map00564)
  Metabolic pathways (map01100)

Modules
  Phosphatidylcholine (PC) biosynthesis, choline => PC (M00090)

This reaction is CDP-choline:1,2-diacyl-sn-glycerol cholinephosphotransferase.
KEGG reaction R01321

Enzymes
  diacylglycerol cholinephosphotransferase (EC 2.7.8.2)

Orthologs
  diacylglycerol cholinephosphotransferase (CHPT1, CPT1, K00994): human CHPT1; budding yeast CPT1
  choline/ethanolamine phosphotransferase (CEPT1, K13644): human CEPT1

Cross-references
  RHEA: 32942
